Pathway figure: Production of fatty acids in Ralstonia eutropha H16 by engineering Beta-oxidation and carbon storage
Paper: Production of fatty acids in Ralstonia eutropha H16 by engineering β-oxidation and carbon storage. Janice S. Chen, et al. PeerJ. 2015;3:e1468. PMC4675107, F1

Caption: Heterotrophic and autotrophic growth of R. eutropha H16 both result in production of the central metabolite acetyl-CoA (bold arrow). During fatty acid synthesis, derivatives of acetyl-CoA are iteratively condensed on an acyl carrier protein (ACP) scaffold to yield a series of acyl-ACPs of increasing length for lipid synthesis. Heterologous expression of chain-length-specific acyl-ACP thioesterases (tes) enables the hydrolysis of acyl-ACPs and release of fatty acids, some of which are capable of crossing the lipid membrane. Fatty acids can be re-consumed through the β-oxidation pathway, which iteratively removes two carbons from the fatty acid to yield acetyl-CoA (top dashed line). Entry of fatty acids into β-oxidation is catalyzed by one or more acyl-CoA ligases (fadD homologues). Multiple homologues of each step of the β-oxidation pathway have been identified in the genome of R. eutropha H16, with the number of homologues indicated in parentheses. Acetyl-CoA may also be converted to polyhydroxybutyrate (PHB) through the action of three enzymes (phaCAB) under periods of carbon excess but limitation of nutrients such as nitrogen or phosphate. β-oxidation and PHB synthesis share common metabolic intermediates and may be co-regulated. The dashed line indicates the potential for 3-hydroxyl-acyl-CoAs to enter PHB synthesis pathway and be incorporated into the polymer.
